Relations of Homo sapiens SOX12 in Comparative Toxicogenomics Database, through Pathway Commons
Gene-to-gene relations here were derived automatically, often by joining two papers through a shared chemical. They need not mean that one gene acts on the other.

SOX12 has its expression controlled by NOG [PMID 27188386].
SOX12 is affected by Delta(9)-tetrahydrocannabinol [PMID 29691375]; N(alpha)-methyl-L-tryptophan [PMID 31054353]; Zinc deficiency [PMID 19071009]; aldehyde [PMID 25014914]; all-trans-retinoic acid [PMID 23724009]; atrazine [PMID 22378314]; benzo[a]pyrene [PMID 27901495]; butanal [PMID 26079696]; camptothecin [PMID 30720231]; cisplatin [PMID 27392435, 27594783]; copper(II) sulfate [PMID 19549813]; cyclosporin A [PMID 25562108]; diazinon [PMID 22964155]; dicrotophos [PMID 28302478]; dorsomorphin [PMID 27188386]; doxorubicin [PMID 29803840]; folic acid [PMID 21867686]; pentanal [PMID 26079696]; propanal [PMID 26079696]; rotenone [PMID 29955902]; silicon dioxide [PMID 25351596]; urethane [PMID 28818685]; valproic acid [PMID 23179753, 24383497, 26272509, 27188386, 28001369].